MNXR198852: R06866

Reaction: 2-methoxy-6-(all-trans-hexaprenyl)phenol (MNXM1369477) + CO2 (MNXM13) = H(+) (MNXM1) + 4-hydroxy-3-methoxy-5-(all-trans-hexaprenyl)benzoate (MNXM3166)
Mass and charge balanced.
Compounds:
- 2-methoxy-6-(all-trans-hexaprenyl)phenol (MNXM1369477; chebi:1109), C37H56O2, charge 0, SMILES COC1=CC=CC(C/C=C(\C)CC/C=C(\C)CC/C=C(\C)CC/C=C(\C)CC/C=C(\C)CCC=C(C)C)=C1O
- CO2 (MNXM13; chebi:16526), CO2, charge 0, SMILES O=C=O
- H(+) (MNXM1; mnx:PROTON), H, charge 1, SMILES [H+]
- 4-hydroxy-3-methoxy-5-(all-trans-hexaprenyl)benzoate (MNXM3166; chebi:57916), C38H55O4, charge -1, SMILES COC1=CC(C(=O)[O-])=CC(C/C=C(\C)CC/C=C(\C)CC/C=C(\C)CC/C=C(\C)CC/C=C(\C)CCC=C(C)C)=C1O
EC numbers: 4.1.1; 4.1.1.-; 4.1.1.130 (4-hydroxy-3-methoxy-5-polyprenylbenzoate decarboxylase)

The same reaction in each source database:
- MetaCyc RXN3O-73: H+ + 3-all trans-hexaprenyl-4-hydroxy-5-methoxybenzoate => 2-all trans-hexaprenyl-6-methoxyphenol + CO2
- Rhea 44768: 4-hydroxy-3-methoxy-5-(all-trans-hexaprenyl)benzoate + H(+) = 2-methoxy-6-(all-trans-hexaprenyl)phenol + CO2
- ModelSEED rxn04680 (R06866; 3-Hexaprenyl-4-hydroxy-5-methoxybenzoate decarboxylase): H+ + 3-Hexaprenyl-4-hydroxy-5-methoxybenzoate = CO2 + 2-Hexaprenyl-6-methoxyphenol
- ModelSEED rxn30329 (3-Hexaprenyl-4-hydroxy-5-methoxybenzoate decarboxylase, mitochondrial; 3-Hexaprenyl-4-hydroxy-5-methoxybenzoate decarboxylase; 3HPH5MBDCm): H+ + 3-Hexaprenyl-4-hydroxy-5-methoxybenzoate = CO2 + 2-Hexaprenyl-6-methoxyphenol
